MNXR158065: N hydroxyarylamine O acetyltransferase

Reaction: N Acetoxyarylamine (MNXM1092504) + CoA (MNXM727276) = N Hydroxyarylamine (MNXM1093093) + acetyl-CoA (MNXM1104266)
Not balanced or not checked.

The same reaction in each source database:
- BiGG HARAAT (N hydroxyarylamine O acetyltransferase): Coenzyme A + N Acetoxyarylamine = Acetyl-CoA + N Hydroxyarylamine
